# alpha,alpha-phosphotrehalase
EC 3.2.1.93
Class: Hydrolases > Glycosylases > Glycosidases, i.e. enzymes that hydrolyse O- and S-glycosyl compounds
Systematic name: alpha,alpha-trehalose-6-phosphate phosphoglucohydrolase
Also called: phosphotrehalase

## Reaction
  alpha,alpha-trehalose 6-phosphate + H2O = D-glucose + D-glucose 6-phosphate

## Reactions in KEGG
  H2O + alpha,alpha'-Trehalose 6-phosphate <=> D-Glucose + D-Glucose 6-phosphate (R00837)
  H2O + Trehalose 6-phosphate <=> D-Glucose + D-Glucose 6-phosphate (R06113)

## Substrates
  alpha,alpha'-trehalose 6-phosphate; H2O

## Products
  D-glucose; D-glucose 6-phosphate

## Pathways
  Starch and sucrose metabolism (map00500)
  Metabolic pathways (map01100)

## Orthologs
  trehalose-6-phosphate hydrolase (treC, K01226): E. coli treC

## History
  EC 3.2.1.93 created 1976

## References
  Bhumiratana A et al. Trehalose metabolism by Bacillus popilliae. J Bacteriol 119:484-93 (1974) PMID:4369400
